Pathway figure: Hereditary Systemic Autoinflammatory Diseases: Therapeutic Stratification
Paper: Hereditary Systemic Autoinflammatory Diseases: Therapeutic Stratification. Ovgu Kul Cinar, et al. Front Pediatr. 2022;10:867679. PMC9096795, F3

Caption: Schematic showing JAK-STAT pathway and the use of JAK 1/2 inhibitors to block inflammatory responses. JAK/STAT pathway plays a key role for the downstream signalling of inflammatory cytokines encompassing interleukins and interferons. Upon binding of cytokines to their cognate receptors on cell surface, associated JAKs become activated and phosphorylate STAT proteins. Following phosphorylation, STATs translocate to the nucleus and regulate transcription of ISGs which drive activation of immune responses including proinflammatory cytokine production, differentiation, and proliferation of innate and adaptive immune cells, and consequently resulting in systemic hyperinflammation. IL-1α/β, interleukin-1 alpha and beta; ISGs, interferon-signature genes; JAK, janus kinase; STAT, signal transducer and activator of transcription proteins; TNFα, tumour necrosis factor alpha.
